Regulon: NagR regulon
Species: Bacillus licheniformis DSM 13
Database: RegPrecise 3
Biological process: N-acetylglucosamine utilization
Effector: N-acetylglucosamine-6-phosphate
Regulator family: GntR/Others
Regulator locus tag: BLi04350
Regulog: NagR - Bacillales
Regulator type: Transcription factor
Regulation mode: repressor
Size: 5 genes in 1 operons
Method: comparative genomics reconstruction; positions are relative to the first gene's start codon

Regulated operons:
Operon nagA-nagB-nagR-murQ2-nagP
  Site: TTATTGGTCTAGACAACTAG at -72 (score 6.1)
  nagA (BLi04348): N-acetylglucosamine-6-phosphate deacetylase (EC 3.5.1.25)
  nagB (BLi04349): Glucosamine-6-phosphate deaminase (EC 3.5.99.6)
  nagR (BLi04350): Transcriptional regulator of N-acetylglucosamine utilization, GntR
  murQ2 (BLi04351): N-acetylmuramic acid 6-phosphate etherase (EC 4.2.-.-)
  nagP (BLi04352): PTS system, N-acetylglucosamine-specific IIB component (EC 2.7.1.69) / PTS system, N-acetylglucosamine-specific IIC component (EC 2.7.1.69)
